CRB1 (crumbs homolog 1 (Drosophila))
Signalling relations curated in SPIKE. Organism: Homo sapiens.

- Interacts with: EXT2 (IP) [PMID 17353931]; CD2BP2 (Y2H) [PMID 17145710]; TSC22D1 (Y2H) [PMID 17145710]; PATJ (IP) [PMID 11927608]; PALS1 (IP) [PMID 11927608]; PSMD13 (IP) [PMID 17353931]